Caption: Biotin de novo biosynthesis pathway in Saccharomyces cerevisiae. Biotin is composed of an ureido and a tetrahydrothiophene ring (shown in cyan) fused to a valeric acid chain (shown in yellow). The five final steps of de novo biotin synthesis are carried out by Bio1, Bio6, Bio3, Bio4, and Bio2. Origin of pimelic acid remains elusive in S. cerevisiae (indicated by question mark(?)). Pimeloyl‐CoA formed by Bio1 is converted via 8‐amino‐7‐oxonanoate (KAPA) to 7,8‐diaminopelargonate (DAPA) by Bio6 and Bio3. DAPA is subsequently converted by Bio4 to dethiobiotin and finally to biotin by Bio2. The intermediate KAPA and biotin can be imported via the membrane transporters Bio5 and Vht1, respectively. In the absence of biotin, the regulator Vhr1 upregulates expression of genes encoding the transporters Vht1 and Bio5 as well as Bio2. In iron and amino acid rich conditions the transcriptional regulator genes AFT1 and GCN4 are transcriptionally repressed, which under iron and amino‐acid scarce conditions would not activate transcription of BIO3, BIO4, and BIO2 and relieve BIO5 expression. Metabolites, proteins, positive, and negative regulators are shown in bold, blue, green, and red, respectively [Colour figure can be viewed at http://wileyonlinelibrary.com]
Paper: Vitamin requirements and biosynthesis in Saccharomyces cerevisiae . Thomas Perli, et al. Yeast. 2020 Apr;37(4):283-304. PMC7187267, F2
Pathway figure: Biotin de novo biosynthesis pathway in Saccharomyces cerevisiae
